Regulon: czrA regulon
Species: Bacillus subtilis subsp. subtilis str. 168
Database: Abasy Atlas
Regulator gene: BSU19120, transcriptional regulator (multiple metal-sensing ArsR-SmtB transcriptional repressor favouring Zn2+)

Repressed targets (3):
- cadA (BSU33490), Cd(II), Zn(II) and Co(II) exporter (ATPase): weak evidence
- czcO (BSU26640), putative oxidoreductase: weak evidence
- czcD (BSU26650), cadmium, cobalt and zinc/H: weak evidence
